hVps34 Complex I (Vps34Class III  PI3K complex)
Signalling relations curated in SPIKE. Organism: Homo sapiens.
Involved in early stages of autophagosome generation

- Complex with members: ATG14, BECN1, PIK3C3, PIK3R4
- Upstream: ULK complex activates (+) hVps34 Complex I by indirect, acting on PIK3C3 [Chan 2007, PMID 17595159]
- Downstream: hVps34 Complex I activates (+) PIP3 by phosphorylation. PI3 kinase- phosphorylates PtdIns [Zeng 2006, PMID 16390869] [Zhong 2009, PMID 19270693] [Matsunaga 2009, PMID 19270696]
- Downstream: hVps34 Complex I activates (+) PI3P by phosphorylation. PI3K phosphorylates Phosphatidyl inositol [Zhong 2009, PMID 19270693] [Matsunaga 2009, PMID 19270696] [Zeng 2006, PMID 16390869]
- Interacts with: Autophagosome [PMID 19270696]; ER [PMID 19270696, 20639694, 20713597]; Isolation Membrane [PMID 18843052, 19223761, 19270696, 20639694]